Pathway figure: What If Not All Metabolites from the Uremic Toxin Generating Pathways Are Toxic? A Hypothesis
Paper: What If Not All Metabolites from the Uremic Toxin Generating Pathways Are Toxic? A Hypothesis. Raymond Vanholder, et al. Toxins (Basel). 2022 Mar;14(3):221. PMC8953523, F1

Caption: Global metabolic pathways of tryptophan according to the most recent insights. Different enzymes are involved in the generation of uremic toxins and activators of aryl hydrocarbon receptor (AhR). (1) Tryptophanase; (2) indoleamine-2,3-dioxygenases (IDOs) and tryptophan-2,3-dioxgenase (TDO) and (3) the newly identified interleukin 4-induced-1 (IL4I1). Indole is further metabolized in the liver (green arrows) by cytochrome P450 family 2 subfamily E member 1 (CYP2E1), resulting in indoxyl and indoxyl sulfate (sulfotransferase) and indole-3-acetic acid (acetate transferase). Both the IDOs/TDO (red arrows) and IL4I1-dependent pathways (purple arrows) are involved in the generation of kynurenic acid. The end-metabolites are excreted by the kidneys (yellow arrows). For the sake of completeness, in grey, (4) the serotonin pathway.
